Organism: Bacillus subtilis 168
Source: DBTBS 4.1

Genes
Genes Synonyms Direction Genome position Function COG ID
cssR yvqA + 3385724..3386401 COG0745TK
cssS yvqB + 3386398..3387753 COG0642T

Operon evidence: Genome analysis
Reference: Hyyrylainen HL, et al. (2001)

Promoters

Binding factor Regulation Location Absolute position Binding seq.(cis-element) Experimental evidence
CssR Positive -76:-39 3385630..3385667 TGGGATAAAAATGAAAAGAATATGTGAAATTATGAAAA Darmon E, et al. (2002): PE RG
SigA Promoter -63:+9 3385562..3385633 TCATCCTACATCTTCCTCGCTCTTTTTCTCTTCCTTTCTTCCCTTAACCATATCATAAACAAACATTGTGGG Darmon E, et al. (2002): PE
SigA Promoter -46:+11 3385660..3385716 TATGAAAATTGCCTGCCGTATGTTAAAACTAGTTTATAATGACGTTGAAAGGATGTG Darmon E, et al. (2002): PE

Terminator

Terminator sequence Absolute position Position from stop codon Free energy [kcal/mol] Downstream of
CAAAATAGACTGTAGATGTTTTGCAGTCTATTTTTTTATGTGAAA
     >>>>>>>>>>>   <<<<<<<<<<<
3387751..3387775
-2..22
-14.0
cssS

Regulated operon: cssRS
